Curated chemical-gene interactions, Comparative Toxicogenomics Database
Organism: Rattus norvegicus

Effects on cell and tissue processes:
- Cyclic AMP promotes the reaction [the compound affects micronucleus organization], in Erythrocytes, Micronuclei, Chromosome-Defective (PMID 18621143)

Compound: Carbazilquinone (MeSH D002225)
